Caption: Biosynthetic pathway of AA-2βG. ME: Methylesterase; GMP: GDP-D-mannose pyrophosphorylase; GME: GDP-D-mannose 3′5′ epimerase; GGP: GDP-L-galactose-phosphorylase; GPP: L-galactose-1-P phosphatase; GLDH: L-galactose dehydrogenase; GLDH: L-galactono-1,4-lactone dehydrogenase; PDE: phosphodiesterases; UGD: UDP-Glucose dehydrogenase; UGE: UDP-glucose epimerase; GKE: Glucuronic acid kinase; GRE: Glucuronate reductase; MIOX: Myo-inositol oxygenase. AA-2βG: 2-O-β-D-glucopyranosyl-L-ascorbic acid
Paper: Natural novel vitamin C derivative, 2-O-β-D-glucopyranosyl-L-ascorbic acid: Resources, biosynthesis, and applications. Mengyue Wang, et al. Chin Herb Med. 2026 Jan;18(1). PMC12828124, F5
Pathway figure: Biosynthetic pathway of AA-2BG
